YjiR regulon
Serratia proteamaculans 568, RegPrecise 3

Regulator family: GntR/MocR
Regulator locus tag: Spro_1440
Regulog: YjiR - Enterobacteriales
Regulator type: Transcription factor
Size: 1 genes in 1 operons
Method: comparative genomics reconstruction; positions are relative to the first gene's start codon

Regulated operons:
Operon yjiS
  Site: TACAGAT-(17)-TTCAGAC-(13)-TTTTGTA-(23)-ATCTGTA at -138 (score 15.9)
  yjiS (Spro_1441): putative cytoplasmic protein of unknown function DUF1127
